Pathway figure: Signals derived from non-intestinal epithelial tissues control intestinal homeostasis in Drosophila
Paper: Tissue communication in regenerative inflammatory signaling: lessons from the fly gut. Kristina Kux, et al. Front Cell Infect Microbiol. 2014;4:49. PMC4006025, F2
Text mining of the figure suggests these Drosophila melanogaster genes: upd3, wg, dpp, spi, Krn, Egfr, InR, vn, eb, Bm, ec

Caption: Signals derived from non-intestinal epithelial tissues control intestinal homeostasis in Drosophila. (A) Physiological Homeostasis: Basal proliferation is controlled via the EGFR and the Wg pathways, whereas JAK/STAT controls differentiation. Vn secreted by the VM, as well as Krn and Spi coming from the EC and the EB, respectively, activate the EGFR pathway. Wg coming from the VM and the EB activates the Wg pathway. Dilp3 secreted from the VM and systemic Dilps activate InR signaling in response to nutrition. Dpp secreted by the VM and possibly by the ECs and the trachea activates the BMP pathway, which inhibits EGFR. Differentiation is regulated by JAK/STAT with the Upd cytokines coming mainly from the ECs. (B) Regenerative inflammatory signaling: Enteric infection and ingestion of chemicals induce intestinal damage that promotes regeneration via compensatory ISC proliferation. The EGFR, the Wg and the JAK/STAT pathways control ISC proliferation. JNK signaling is a stress sensor induced in the ECs. It activates EGFR signaling in ISCs and induces Wg in the EBs that activates Wg signaling in the ISCs. The EGFR ligands come from the VM (secreted Vn), the ECs (Krn) and the EBs (Spi). The JNK and JAK/STAT induce proliferation by activating EGFR signaling. Upd3 derived from damaged ECs induces the JAK/STAT pathway in the ISCs and the VM. In the VM, Vn is induced by JAK/STAT activity. BMP signaling is required for the shift from regeneration to basal maintenance; it inhibits EGFR signaling. The BMP ligand Dpp comes from the VM. Additionally, Dpp is expressed in the trachea but this source seems dispensable. Although the InR promotes proliferation, the source and identity of its ligands remain unclear. Signaling pathways are shown in bold and underlined. Abbreviations: EC, enterocyte; ISC, intestinal stem cell; EB, enteroblast; Vn, Vein; Spi, Spitz; Krn, Keren; Wg, Wingless.
